MNXR123923: protein-N(pi)-phosphohistidine--D-glucose phosphotransferase

Reaction: an [HPr protein]-Npi-phospho-L-histidine (MNXM162243) [side 1] + salicin (MNXM2561) [side 2] = an [HPr]-L-histidine (MNXM162244) [side 1] + salicin-6-phosphate (MNXM3356) [side 1]
Mass and charge balanced. Transport between compartments.
Compounds:
- an [HPr protein]-Npi-phospho-L-histidine (MNXM162243; metacycM:Hpr-pi-phospho-L-histidines), C6H6N3O4P*2, charge -2, SMILES [*]N[C@@H](CC1=CN=CN1P(=O)([O-])[O-])C([*])=O
- salicin (MNXM2561; chebi:17814), C13H18O7, charge 0, SMILES OCC1=C(O[C@@H]2O[C@H](CO)[C@@H](O)[C@H](O)[C@H]2O)C=CC=C1
- an [HPr]-L-histidine (MNXM162244; metacycM:Hpr-Histidine), C6H7N3O*2, charge 0, SMILES [*]N[C@@H](CC1=CNC=N1)C([*])=O
- salicin-6-phosphate (MNXM3356; chebi:64794), C13H17O10P, charge -2, SMILES O=P([O-])([O-])OC[C@H]1O[C@@H](OC2=C(CO)C=CC=C2)[C@H](O)[C@@H](O)[C@@H]1O
EC numbers: 2.7.1.199 (protein-N(pi)-phosphohistidine--D-glucose phosphotransferase)

The same reaction in each source database:
- MetaCyc TRANS-RXN-153A: an [HPr protein]-Npi-phospho-L-histidine [inside] + salicin [outside] => salicin 6-phosphate [inside] + an [HPr]-L-histidine [inside]
